Pathway: pentose phosphate pathway
Organism: Brachyspira hyodysenteriae (strain ATCC 49526 / WA1)

Class: Carbohydrate degradation

Sub-pathway: D-glyceraldehyde 3-phosphate and beta-D-fructose 6-phosphate from D-ribose 5-phosphate and D-xylulose 5-phosphate (non-oxidative stage)
Step 2 of 3: Transaldolase, gene tal (BHWA1_01968), UniProt C0QVC8, EC 2.2.1.2
  D-sedoheptulose 7-phosphate + D-glyceraldehyde 3-phosphate = D-erythrose 4-phosphate + beta-D-fructose 6-phosphate [RHEA:17053]
  Location: Cytoplasm
  Evidence for the pathway: by sequence model
